Pathway: archaeosine-tRNA biosynthesis
Organism: Aeropyrum pernix (strain ATCC 700893 / DSM 11879 / JCM 9820 / NBRC 100138 / K1)

Class: tRNA modification

Member: tRNA-guanine(15) transglycosylase, gene tgtA (APE_2017), UniProt Q9YAC2, EC 2.4.2.48
  guanosine(15) in tRNA + 7-cyano-7-carbaguanine = 7-cyano-7-carbaguanosine(15) in tRNA + guanine [RHEA:43164]
  Cofactors: Zn(2+)
  Function: Exchanges the guanine residue with 7-cyano-7-deazaguanine (preQ0) at position 15 in the dihydrouridine loop (D-loop) of archaeal tRNAs.
  Evidence for the pathway: by sequence model
